Biosynthetic pathway of artemisinin
Agrobacterium-Mediated Transformation of Chrysanthemum with Artemisinin Biosynthesis Pathway Genes. Aleksey Firsov, et al. Plants (Basel). 2020 Apr;9(4):537. PMC7238074, F1

Biosynthetic pathway of artemisinin. The mevalonic acid (MVA) pathway is shown in a blue frame. Artemisinin pathway: ADS: amorpha-4,11-diene synthase; CYP71AV1: amorpha-4,11-diene monooxygenase; CPR: cytochrome P450 reductase; ADH1: alcohol dehydrogenase; DBR2: aldehyde Δ11(13) reductase; ALDH1: aldehyde dehydrogenase. MVA pathway: HMGS: 3-hydroxy-3-methylglutaryl-CoA synthase; HMGR: 3-hydroxy-3-methylglutaryl-CoA reductase; MK: mevalonate kinase; MPK: mevalonate 5-phosphate kinase; MDC: mevalonate 5-diphosphate decarboxylase; IPPi: isopentenyl diphosphate isomerase; FPS, farnesyl diphosphate synthase. Artemisinin biosynthesis genes cloned in p1240 and p1250 vectors are shown in red.
